Organism: Homo sapiens

Regulation collected from pathway and interaction resources:
- NR3C1 (Glucocorticoid receptor) induces transcription of [this gene product] [ExTRI, NTNU.Curated; PMID 11454732, 14570770]
- AR (Androgen receptor) induces transcription of [this gene product] [ExTRI, NTNU.Curated; PMID 14570770]
- GABPA (GA-binding protein alpha chain) induces transcription of [this gene product] [ENCODE-distal, GOA; PMID 24136195]
- hsa-miR-631 targets the mRNA of [this gene product] [miRTarBase; PMID 20881232]
- Binding partners, no direction known: SULT2B1 [HINT, IntAct; PMID 25910212, 33961781, 25416956, 31515488]

Intercellular roles and location: intracellular

Target: SULT1A1
Identifier: P50225
Protein name: Sulfotransferase 1A1